ATP8B1 (ATPase, aminophospholipid transporter, class I, type 8B, member 1)
Signalling relations curated in SPIKE. Organism: Homo sapiens.

- Upstream: MYC inhibits (-) ATP8B1 by transcription regulation. MYC putative target genes [Zeller 2006, PMID 17093053]